Asprosin modulates browning and adipogenesis in white adipose tissue through Nrf2-mediated mechanism
Novel adipokine asprosin modulates browning and adipogenesis in white adipose tissue. Yanli Miao, et al. J Endocrinol. 2021 May;249(2):83-93. PMC8052515, F6

Asprosin modulates browning and adipogenesis in white adipose tissue through Nrf2-mediated mechanism. Asprosin expression was downregulated during white adipose browning. However, overexpression of asprosin in white adipose tissue inhibited its browning, reduced the body’s thermogenesis, increased fat synthesis, and aggravated the lipid deposition in adipocytes by inhibiting the Nrf2 pathway. A full color version of this figure is available at https://doi.org/10.1530/JOE-20-0503.
